RHEA:28967: L-proline(in) + Na(+)(in) = L-proline(out) + Na(+)(out)

Left side:
- L-proline [L-proline zwitterion] (inside): CHEBI:60039; formula C5H9NO2, charge 0; SMILES O=C([O-])[C@@H]1CCC[NH2+]1
- Na(+) [sodium(1+)] (inside): CHEBI:29101; formula Na, charge 1; SMILES [Na+]
Right side:
- L-proline [L-proline zwitterion] (outside): CHEBI:60039; formula C5H9NO2, charge 0; SMILES O=C([O-])[C@@H]1CCC[NH2+]1
- Na(+) [sodium(1+)] (outside): CHEBI:29101; formula Na, charge 1; SMILES [Na+]
Reaction SMILES (left to right): O=C([O-])[C@@H]1CCC[NH2+]1.[Na+]>>O=C([O-])[C@@H]1CCC[NH2+]1.[Na+]
Status: approved, transport across a membrane, chemically balanced.
Gene Ontology function: GO:0005298 proline:sodium symporter activity
Cross-references: Reactome R-HSA-352052.3; Reactome R-HSA-352059.3; Reactome R-HSA-352108.3; EcoCyc TRANS-RXN-118; MetaCyc TRANS-RXN-118

Enzymes curated in Swiss-Prot (51 proteins, 33 organisms):
- Escherichia coli (strain K12): putP, Sodium/proline symporter (P07117; experimental; PMID:1567896, PMID:3512540, PMID:9693004)
- Homo sapiens (Human): SLC38A4, Sodium-coupled neutral amino acid transporter 4 (Q969I6; physiological direction right-to-left; by similarity); SLC38A2, Sodium-coupled neutral amino acid symporter 2 (Q96QD8; physiological direction right-to-left; by similarity); SLC6A17, Sodium-dependent neutral amino acid transporter SLC6A17 (Q9H1V8; by similarity); SLC38A1, Sodium-coupled neutral amino acid symporter 1 (Q9H2H9; physiological direction right-to-left; by similarity); SLC6A15, Sodium-dependent neutral amino acid transporter B(0)AT2 (Q9H2J7; experimental; PMID:16226721)
- Mus musculus (Mouse): Slc6a15, Sodium-dependent neutral amino acid transporter B(0)AT2 (Q8BG16; experimental; PMID:16185194); Slc6a17, Sodium-dependent neutral amino acid transporter SLC6A17 (Q8BJI1; by similarity); Slc38a2, Sodium-coupled neutral amino acid symporter 2 (Q8CFE6; physiological direction right-to-left; by similarity); Slc38a1, Sodium-coupled neutral amino acid symporter 1 (Q8K2P7; physiological direction right-to-left; by similarity); Slc38a4, Sodium-coupled neutral amino acid transporter 4 (Q8R1S9; physiological direction right-to-left; by similarity)
- Rattus norvegicus (Rat): Slc6a17, Sodium-dependent neutral amino acid transporter SLC6A17 (P31662; curator inference; PMID:18768736, PMID:19147495); Slc6a15, Sodium-dependent neutral amino acid transporter B(0)AT2 (Q08469; by similarity); Slc38a4, Sodium-coupled neutral amino acid transporter 4 (Q9EQ25; physiological direction right-to-left; experimental; PMID:11118514); Slc38a2, Sodium-coupled neutral amino acid symporter 2 (Q9JHE5; physiological direction right-to-left; experimental; PMID:10747860, PMID:10859363, PMID:11716780, PMID:11756489); Slc38a1, Sodium-coupled neutral amino acid symporter 1 (Q9JM15; physiological direction right-to-left; experimental; PMID:11692272, PMID:12684517)
- Salmonella typhimurium (strain LT2 / SGSC1412 / ATCC 700720): putP, Sodium/proline symporter (P10502; experimental; PMID:6090414)
- Bacillus subtilis (strain 168): opuE, Osmoregulated proline transporter OpuE (O06493; curator inference; PMID:11902719, PMID:22139509); putP, High-affinity proline transporter PutP (P94392; curator inference; PMID:22139509)
- Bos taurus (Bovine): SLC38A2, Sodium-coupled neutral amino acid symporter 2 (A2VE31; physiological direction right-to-left; by similarity); SLC6A17, Sodium-dependent neutral amino acid transporter SLC6A17 (Q28001; by similarity); SLC6A15, Sodium-dependent neutral amino acid transporter B(0)AT2 (Q9XS59; by similarity)
- Danio rerio (Zebrafish) (Brachydanio rerio): slc38a2, Sodium-coupled neutral amino acid symporter 2 (Q5SPB1; physiological direction right-to-left; by similarity)
- Gallus gallus (Chicken): SLC38A2, Sodium-coupled neutral amino acid symporter 2 (Q5F468; physiological direction right-to-left; by similarity)
- Haemophilus influenzae (strain ATCC 51907 / DSM 11121 / KW20 / Rd): putP, Sodium/proline symporter (P45174; by similarity)
- Klebsiella oxytoca: putP, Sodium/proline symporter (P23723; by similarity)
- Pan paniscus (Pygmy chimpanzee) (Bonobo): SLC38A2, Sodium-coupled neutral amino acid symporter 2 (A1YG32; physiological direction right-to-left; by similarity)
- Pongo abelii (Sumatran orangutan) (Pongo pygmaeus abelii): SLC38A1, Sodium-coupled neutral amino acid symporter 1 (Q5R443; physiological direction right-to-left; by similarity); SLC6A15, Sodium-dependent neutral amino acid transporter B(0)AT2 (Q5R9C2; by similarity); SLC38A4, Sodium-coupled neutral amino acid transporter 4 (Q5RE87; physiological direction right-to-left; by similarity)
- Staphylococcus aureus: putP, Sodium/proline symporter (Q53584; by similarity)
- Staphylococcus aureus (strain COL): putP, Sodium/proline symporter (Q5HEM0; by similarity)
- Staphylococcus aureus (strain JH1): putP, Sodium/proline symporter (A6U307; by similarity)
- Staphylococcus aureus (strain JH9): putP, Sodium/proline symporter (A5IU69; by similarity)
- Staphylococcus aureus (strain MRSA252): putP, Sodium/proline symporter (Q6GFF5; by similarity)
- Staphylococcus aureus (strain MSSA476): putP, Sodium/proline symporter (Q6G831; by similarity)
- Staphylococcus aureus (strain MW2): putP, Sodium/proline symporter (Q7A0H2; by similarity)
- Staphylococcus aureus (strain Mu3 / ATCC 700698): putP, Sodium/proline symporter (A7X430; by similarity)
- Staphylococcus aureus (strain Mu50 / ATCC 700699): putP, Sodium/proline symporter (Q99SY5; by similarity)
- Staphylococcus aureus (strain N315): putP, Sodium/proline symporter (Q7A4Q7; by similarity)
- Staphylococcus aureus (strain NCTC 8325 / PS 47): putP, Sodium/proline symporter (Q2FWY7; by similarity)
- Staphylococcus aureus (strain Newman): putP, Sodium/proline symporter (A6QID0; by similarity)
- Staphylococcus aureus (strain USA300 / TCH1516): putP, Sodium/proline symporter (A8Z2R6; by similarity)
- Staphylococcus aureus (strain USA300): putP, Sodium/proline symporter (Q2FFJ3; by similarity)
- Staphylococcus aureus (strain bovine RF122 / ET3-1): putP, Sodium/proline symporter (Q2YU74; by similarity)
- Staphylococcus epidermidis (strain ATCC 12228 / FDA PCI 1200): putP, Sodium/proline symporter (Q8CNP2; by similarity)
- Staphylococcus epidermidis (strain ATCC 35984 / DSM 28319 / BCRC 17069 / CCUG 31568 / BM 3577 / RP62A): putP, Sodium/proline symporter (Q5HN32; by similarity)
- Staphylococcus haemolyticus (strain JCSC1435): putP, Sodium/proline symporter (Q4L7L6; by similarity)
- Staphylococcus saprophyticus subsp. saprophyticus (strain ATCC 15305 / DSM 20229 / NCIMB 8711 / NCTC 7292 / S-41): putP2, Sodium/proline symporter 2 (Q49YU6; by similarity); putP1, Sodium/proline symporter 1 (Q4A070; by similarity)
- Xenopus tropicalis (Western clawed frog) (Silurana tropicalis): slc38a2, Sodium-coupled neutral amino acid symporter 2 (Q5XH90; physiological direction right-to-left; by similarity)

Literature: PMID:16226721, PMID:16185194, PMID:14502423, PMID:12684517, PMID:15286787
